mt-Tr (MGI:MGI:102476)
Organism: Mus musculus
Type: Gene Ontology causal activity model

Annotated activities:
- mt-Tr acts causally upstream of or within translational elongation [PMID 7332926]
- mt-Tr has triplet codon-amino acid adaptor activity [PMID 7332926]
Other statements:
- mt-Tr (located in mitochondrion) [PMID 7332926]